Ethanol (part 2 of 16)
Mus musculus, Comparative Toxicogenomics Database, MeSH D000431

- Vwa8, Wasf2, Wasf3, Wdfy2, Wdfy4, Wdr13, Wfs1, Wipf1, Wnk1, Wnt7a, Wtap, Wwc1, Wwtr1, Xirp1, Xkr4, Xkr8, Xpr1, Xylt1, Yap1, Yes1, Ypel3, Ypel5, Yrdc, Ywhah, Ywhaq, Ywhaz, Chchd2l2, Zbtb20, Zbtb7b, Zc2hc1a, Zc3h13, Zc3h7b, Zc3hc1, Zc4h2, Zcchc10, Zcchc12, Zcchc24, Zdhhc20, Zdhhc8, Zeb1, Zfand5, Zfand6, Zfhx3, Zfp106, Zfp354a, Zfp423, Zfp472, Zfp516, Zfp521, Zfp637, Zfp639, Zfp652, Zfp704, Zfp712, Zfp85, Zfp874a, Zfp930, Zfp954, Zfp959, Zfpm1, Zhx3, Zik1, Zmiz1, Zmiz2, Znhit3, Znrf3, Zwint, Zzef1 (PMID 30319688)
- Abcc3, Abhd15, Acat2, Acat3, Acnat2, Acot3, Acot4, Acot6, Adrb2, Agpat2, Agpat4, Akr1b7, Akr1d1, Arhgdia, As3mt, Asns, Cbr3, Ccdc124, Ccl9, Cd14, Cd36, Cdkn1c, Ces2c, Col1a1, Col4a6, Crym, Cyp26a1, Cyp2a4, Cyp2a5, Cyp2b10, Cyp2b13, Cyp2b23, Cyp2b9, Cyp2c37, Cyp2c38, Cyp2c39, Cyp2c55, Cyp39a1, Cyp3a13, Cyp4a10, Cyp4a14, Cyp51, Cyp7a1, Cyp8b1, Cys1, Dhcr24, Dhcr7, Dhrs13, Dop1b, Eci3, Eef1akmt2, Ehhadh, Elovl1, Elovl2, Entpd5, Fads2, Fdft1, Fdps, Fmo1, Fmo2, Fmo3, Fmo5, Gdf10, Ggt6, Gpat3, Gpi1, Gpx7, Gsta2, Gsta4, Gstm2, Gstm3, Gstm4, Gstt3, Gypc, Hao2, Hmgcr, Hspa2, Hspb2, Ildr2, Inmt, Klhl25, Lhpp, Lss, Me1, Metrn, Mfge8, Mgst3, Mid1ip1, Mmd2, Msmo1, Mt3, Mvk, Ncald, Nme4, Noct, Nqo1, Or52e19b, Pars2, Pdha1, Pex5l, Pfkl, Pgam1, Pgk1, Pla2g12a, Plek2, Plpp1, Plpp2, Plpp3, Plpp5, Pmvk, Por, Ppp1r1b, Prss41, Psat1, Raet1b, Rasgrp2, Rasl11b, Rhbdl1, Rhbg, Rhox6, Rnf43, S1pr5, Sart1, Scd2, Scd3, Serpina6, Slc10a1, Slc16a7, Slc1a5, Slc22a3, Slc27a1, Slc27a4, Slc2a1, Slc2a2, Slc2a4, Slc2a6, Slc2a8, Slc39a2, Slc48a1, Slc49a3, Slc7a5, Slco1a4, Srxn1, Stambpl1, Stk32a, Stx1a, Sult1a1, Sult1d1, Sult3a1, Syngr1 (PMID 19167417)
- Taf6, Tfrc, Tmem41a, Traf3ip2, Tuba1c, Tuba4a, Vldlr, Wfdc2, Wnt5b, Zfp810 (PMID 19167417)
- Abtb3, Adgra1, Ano3, Aqp4, Bok, Camk2a, Cbln1, Ccdc136, Cck, Cmtm5, Crh, Cryab, Dlg4, Efhd1, Fam107a, Gabrg2, Gal, Gjc2, Gprc5b, Grm5, Hmgcs1, Junb, Lin7c, Lpl, Nr4a1, Nrn1, Ntng1, Opalin, Patj, Pdlim2, Plcd4, Plekhg1, Pllp, Prkcd, Pvalb, Ramp3, Rem2, S100b, Sdc4, Septin8, Serpinb1a, Sertad4, Sgk1, Shox2, Slc17a6, Slc6a7, Sowaha, St8sia3, Syne1, Syt9, Tmcc3, Tmem125, Tmem163, Ugt1a5 (PMID 21955143)
- Aldoa, Ampd3, Ewsr1, Gm2a, Hnrnpdl, Il2ra, Ldha, Mrps16, Nrg4, Ramp2, Rbpms, Ube2n, Wfdc18 (PMID 15513904)
- Atg14, Atg5, Atg7, Bcl2l11, Becn1, Bnip3, Bnip3l, Map1lc3b, Pik3c3, Sod2, Ulk1 (PMID 24095927)
- Acacb, Ccl3, Ccr2, Cxcl2, G6pc1, Gck, Icam1, Ifng, Mpo, Ncf1 (PMID 27984176)
- Hoxb5, Hoxd3, Hoxd4, Mir10a, Mir10b, Mir145a, Mir152, Mir30a, Mir9-1 (PMID 19091803)
- Acaca, Acadm, Dgat1, Dgat2, Mlxipl, Pklr, Pparg, Srebf1 (PMID 18620774)
- Atp10a, Hif3a, Matn2, Ndrg1, Per1, Per2, Stab2 (PMID 29018328)
- Bax, Casp8, Hdac11, Hdac2, Hdac6, Hdac9, Nox1 (PMID 35639301)
- Adgre1, Cd68, Irf3, Myd88, Traf6 (PMID 26858005)
- Atf3, Atf4, Ddit3, Hsp90b1, Hspa5 (PMID 28119953)
- Calca, Calcr, Dcstamp, Ocstamp, Tnfrsf11a (PMID 34755883)
- Ccl2, Il6, Lipe, Pnpla2, Tnf (PMID 22173916)
- Cyba, Duox1, Ncf2, Noxa1, Noxo1 (PMID 20026259)
- Acp5, Ctsk, Cyp24a1, Tnfsf11 (PMID 22892342)
- Acta2, Casp1, Il18, Timp1 (PMID 28964808)
- Cdkn1a, Cdkn2a, H2ax, Hmga1 (PMID 34192554)
- Dnmt3a, Dnmt3b, Mbd3, Mecp2 (PMID 23395981)
- Erbb2, Hras, Met, Myc (PMID 35149083)
- Ftl1, Mcoln1, Slc11a2, Slc39a14 (PMID 24569067)
- Fzd3, Hsf2, Hsf5, Hspb7 (PMID 20871982)
- Rarb, Rxrb, Rxrg, Tgm2 (PMID 11696672)
- Acly, Fasn, Scd1 (PMID 12036955)
- Atg12, Lamp2, Ulk2 (PMID 24492484)
- Atp2a1, Grin1, Itpr1 (PMID 29800586)
- Bcl6b, Flt1, Kdr (PMID 22198099)
- Btg2, Cnr1, Yy1 (PMID 28095641)
- Cat, Gpx3, Sod1 (PMID 23994065)
- Ccnd1, Foxo3, Sqstm1 (PMID 25460735)
- Cd163, Mrc2, Nos2 (PMID 23832548)
- Creb3l3, Cyp27a1, Cyp7b1 (PMID 23894352)
- Cyp1a1, Cyp1b1, Slc16a6 (PMID 22486318)
- Fabp1, Gclc, Gsta1 (PMID 34995708)
- Fos, Jun, Rela (PMID 20067348)
- Hsp90aa1, Hspa1a, Hspb1 (PMID 17189318)
- Adh1, Aldh2 (PMID 22554647)
- Adora1, Adora2b (PMID 35143882)
- Ager, Hmgb1 (PMID 39251147)
- Cdh1, Mir34a (PMID 35038560)
- Chrna5, Chrnb4 (PMID 29293602)
- Cxcl10, Tlr4 (PMID 24946281)
- Cybb, Mmp12 (PMID 23978445)
- Cyp3a11, Nr1i2 (PMID 24853400)
- Edn1, Edn2 (PMID 12193144)
- Esrrg, Fgf21 (PMID 27455076)
- Hap1, Rilpl2 (PMID 34492310)
- Ido1, Nfkb1 (PMID 35863473)
- Mlycd, Sele (PMID 28935932)
- Mmp1b, Trp53 (PMID 37271273)
- Alb (PMID 40347464)
- Casp3 (PMID 27033740)
- Cfd (PMID 24144995)
- Cirbp (PMID 24223948)
- Clic4 (PMID 22239914)
- Cyp2e1 (PMID 30664321)
- Daglb (PMID 31912162)
- Egr1 (PMID 18427989)
- Fancd2 (PMID 18482162)
- Fas (PMID 36708882)
- Gpam (PMID 18755807)
- Hif1a (PMID 27837167)
- Hmox1 (PMID 20861358)
- Il1a (PMID 34405320)
- Il1b (PMID 23500890)
- Keap1 (PMID 39862944)
- Mir1247 (PMID 28285099)
- Mt1 (PMID 17637929)
- Mt2 (PMID 12658104)
- Ptgs2 (PMID 34864093)
- Pthlh (PMID 22280800)
- Ptpn1 (PMID 31711802)
- Slc30a10 (PMID 34590183)
- Smpd1 (PMID 20224005)
- Spp1 (PMID 18703563)
- Trp53 (PMID 28849987)

Ethanol affects the expression of mRNA:
- Aacs, Prxl2c, Aass, Abca8a, Abca9, Abcc8, Abhd16a, Abhd5, Abi3bp, Abt1, Acap2, Acin1, Acot11, Acsl3, Acta1, Actg1, Actl6b, Actn1, Actn2, Adamts1, Adamts2, Adamts20, Adat3, Adcy3, Adcy8, Adcy9, Adgrb2, Adipor2, Adprh, Adprm, Adra2c, Adss1, Aff1, Agbl3, Ahi1, Aida, Aif1l, Aifm2, Ak3, Akap1, Akr1b10, Aldh1a2, Aldoart1, Alg1, Alg5, Alox12b, Amigo2, Amot, Ampd3, Anapc13, Angel1, Ankrd13a, Ankrd13c, Ankrd34a, Ankrd45, Ankrd49, Ankrd52, Ankrd63, Anln, Ano10, Anxa11, Apbb1ip, Apc2, Apcdd1, Aph1a, Arfip1, Arhgap15, Arhgap18, Arhgap33os, Arhgap36, Arhgef10, Arhgef19, Arid5b, Arl6, Armcx5, Arrdc2, Arrdc3, Arsg, Arsk, Asic1, Asnsd1, Aspa, Astn2, Atad3a, Atf6b, Atg12, Atl2, Atosa, Atox1, Atp5f1e, Atp5if1, Atp5me, Atp5mj, Atp5mk, Dmac2l, Atp6ap1, Atp6v0e, Atp6v0e2, Atp6v1f, Atp6v1g2, Atp9a, Aup1, Aurkaip1, Axin2, Azin1, B3galt5, B3galt6, B3glct, B4galnt4, B4galt5, B4galt7, Baiap3, Basp1, Bcl6, Bean1, Bet1l, Bex3, Bhlhb9, Bin2, Blvrb, Bmi1, Bmp2, Bola2, Borcs7, Brdt, Brk1, Caap1, Cab39l, Cables1, Cabp7, Cacna1c, Cacnb2, Cacybp, Cad, Cadm1, Cadm3, Calr, Camk1g, Camk2g, Camk2n1, Capn15, Ca4, Carhsp1, Caskin2, Casp3, Castor2, Cbln4, Cbr1, Ccar1, Ccdc107 (PMID 30319688)
- Ccdc142, Ccdc190, Ccdc34, Ccdc6, Drc2, Ccdc85a, Ccdc85c, Ccdc87, Cckbr, Ccn3, Ccn5, Ccnd1, Ccnd2, Ccng1, Ccnq, Ccs, Cd276, Cd34, Cd38, Cd47, Cd9, Cdadc1, Cdc37l1, Cdc42ep4, Cdh19, Cdh22, Cdh4, Cdkn1a, Cdo1, Cebpa, Celf6, Celsr1, Cep250, Cep57, Cep76, Cep83os, Cep95, Cfap300, Cfl2, Cgnl1, Chac1, Chchd6, Chd5, Chdh, Chga, Chid1, Chka, Chrm3, Chrm4, Chrna2, Chrna4, Chrna7, Chst15, Cimap1a, Cipc, Cirbp, Cit, Ckmt1, Clic6, Clmn, Clpb, Clstn1, Cmbl, Cmc1, Cmc2, Cmtm3, Cnih3, Cnksr3, Cnpy2, Cntn6, Cog3, Col4a1, Commd1, Coro1a, Coro1c, Cox17, Cox20, Cox6c, Cox8a, Cpe, Cpm, Cpne1, Cptp, Crb2, Crb3, Creb3l2, Crem, Crhbp, Crhr1, Crispld1, Crmp1, Crocc, Crot, Cry1, Cryzl1, Csgalnact1, Cstf1, Cth, Ctso, Cux1, Cx3cr1, Cxxc4, Cxxc5, Cyb5b, Cybrd1, Cyld, Cyp4v3, Dact2, Dagla, Daglb, Dapk1, Dbpht2, Dbt, Dclre1b, Dcn, Dcst1, Dctn2, Dda1, Ddx27, Ddx59, Depdc5, Dgat2, Dgkk, Dhcr24, Dhx16, Dhx29, Dhx37, Dio2, Diras2, Dixdc1, Dkc1, Dkkl1, Dlg1, Dlg5, Dlk1, Dlk2, Dlx6os1, Dmac1, Dnaja1, Dnaja4, Dnajc17, Dnajc3, Dnm1, Dok5, Cbarp, Dph6, Dpysl5, Drd2, Drosha, Dsel (PMID 30319688)
- Dtwd1, Dusp1, Dusp18, Dusp19, Dusp4, Dusp7, Dvl3, Dync1h1, Dync1i1, Dync2i2, Dzip1, Dzip1l, E2f5, E2f6, Ecel1, Ednra, Eeig1, Eepd1, Efcab6, Efr3a, Egfl7, Egr1, Egr2, Egr3, Egr4, Eif4a3, Eif4ebp2, Eif5b, Eloc, Elovl2, Elp4, Emd, Eme2, Emx1, Endov, Eno1b, Eny2, Epb41l1, Ephb1, Ephb6, Epm2a, Epyc, Erbb3, Ercc2, Erp44, Etnppl, Etv5, Eva1a, Evi5l, Ewsr1, Exo5, Extl2, Ezh2, Ezr, Fabp7, Fam107a, Sir2l1, Fam135a, Fam13b, Fam13c, Fam163b, Fam171a1, Fam20a, Fam234b, Fam3a, Fam78a, Sack1d, Farp2, Fbln5, Fbxl2, Fbxl4, Fbxl6, Fbxo10, Fbxo34, Fbxo46, Fbxo8, Fdft1, Fer1l5, Fgf1, Fgfr1, Fgfr2, Fgfrl1, Fhl2, Fhod3, Fibp, Fjx1, Fkbp14, Fkbp5, Fkrp, Flrt3, Flywch2, Fmo1, Fmo2, Fmo5, Fn3k, Folh1, Fos, Fosb, Fosl2, Frem2, Frmpd1, Fryl, Frzb, Fstl4, Fundc1, Furin, Fxr1, Fxyd7, Fzd2, Gab1, Gabarapl2, Gabbr2, Galnt1, Gask1b, Gatad2b, Gbf1, Gcnt4, Gdpd5, Gfer, Gfpt2, Gfra4, Ggnbp2, Ggps1, Gjb6, Gldc, Gli3, Glipr2, Glmp, Glrx, Glt8d1, Gmfb, Gna12, Gng3, Gnl3, Gnpnat1, Gnptab, Golga7, Golm1, Golph3, Got2, Gpc1, Gpr101, Gpr12, Gpr135, Gpr155, Gpr165, Gpr3, Gpr45, Gpr61, Gpr88 (PMID 30319688)
- Gpt2, Gramd1b, Gramd2b, Grb10, Grhl1, Grin1, Grm2, Grwd1, Gsdma, Gsr, Qtman, Gtf2f1, Gtf2h5, Gucy2c, H1f2, H3f3a, H3f3b, Hagh, Haghl, Hapln2, Havcr2, Heca, Heph, Hexim1, Hhatl, Hif3a, Higd2a, Hint1, Hipk1, Hk1, Hkdc1, Hlf, Hmgcr, Hmgcs2, Hmgn1, Hnrnph1, Homer1, Hpcal1, Hrh2, Hs3st1, Hsdl2, Hsp90b1, Hspa14, Hspa2, Hspa5, Hsph1, Htr1a, Htr1b, Htra1, Hunk, Hus1, Hyal2, Hyi, Hypk, Id2, Id4, Idi1, Iffo1, Ifi30, Ifrd1, Ift172, Ift56, Ift80, Igf1r, Igfn1, Ighmbp2, Igsf1, Igsf9b, Il18, Il33, Il6ra, Impa1, Ina, Inhbb, Inip, Ino80e, Insig1, Ints1, Ints5, Ints7, Ipo7, Iqgap2, Irf2bpl, Irs2, Irs4, Islr, Isoc1, Itfg2, Itgav, Itih5, Itpka, Itpkb, Jade2, Jag1, Jak2, Jmjd8, Jph3, Jpt1, Jun, Junb, Katna1, Kazn, Kcna5, Kcna6, Kcnc4, Kcnd1, Kcnf1, Kcnh1, Kcnh4, Kcnip3, Kcnk4, Kcnmb4, Kcnn2, Kcnq2, Kcns2, Kctd1, Kctd12b, Kctd5, Kdm1a, Kdm6b, Khdc4, Kif21b, Kif3c, Kif5b, Kirrel2, Kiss1r, Kitl, Kl, Klf13, Klf15, Klf9, Klhdc7a, Klhl1, Klhl3, Klhl40, Kremen1, Krt222, Ksr1, Ky, L1cam, L2hgdh, Lamc1, Lamp1, Lamtor2, Lamtor4, Larp1b, Larp7, Lasp1, Lcp1, Ldlr (PMID 30319688)
- Leng9, Lfng, Lgalsl, Lgr5, Lhfpl2, Lhfpl7, Lhx8, Lin7b, Lin7c, Lin9, Lingo1, Lmcd1, Lmtk2, Lonrf3, Lpcat4, Lrp1, Lrrc1, Lrrc10b, Lrrc55, Lrrc58, Lrrc59, Lrrc8a, Lrrc8c, Lrrc8d, Lrrk2, Lrrn3, Lrrtm1, Lrrtm3, Lsm12, Ltbp3, Lurap1l, Lyplal1, Lyset, Lzts3, Magoh, Map2k3, Map2k6, Map3k11, Map3k19, Map3k6, Map6d1, Mapk8ip2, Mapk8ip3, Mapkbp1, Mas1, Mast2, Matn2, Mblac2, Mbnl2, Mc2r, Mcf2l, Mcm4, Mcm5, Mcm7, Mdga1, Med19, Med27, Med30, Mef2d, Megf8, Mertk, Mettl1, Mettl2, Mettl22, Mettl26, Mettl27, Mettl9, Mex3c, Mfap3, Mfsd2a, Slc60a1, Mfsd8, Mgst3, Mical3, Micos13, Mief2, Mir682, Mir9-3hg, Mkks, Mlec, Mlip, Mlph, Mlst8, Mme, Mmp15, Mmrn2, Uqcc2, Mogs, Morf4l1-ps1, Mpdz, Mphosph10, Mpp7, Mpv17, Mrap2, Mrnip, Mroh7, Mrpl2, Mrpl50, Mrpl52, Mrps18b, Mrps21, Mrps28, Msi1, Msl1, Msmo1, Mt1, Mt2, Mt3, Mtcl3, Mthfd1l, Mtmr11, Mtss1, Mtss2, Mtus1, Mvd, Mxd4, Cops9, Myh7b, Myh9, Myo1d, Mzt1, Nadk2, Naif1, Nbeal2, Ncln, Ncoa5, Ncor2, Nde1, Ndp, Ndst2, Ndst4, Ndufa1, Ndufa10, Ndufa2, Ndufa3, Ndufa5, Ndufa6, Ndufaf3, Ndufb7, Ndufs6, Nell2, Neu2, Nfatc2, Nfya, Nfyb, Ngfr, Ngly1, Nipal3, Nkain1, Nln (PMID 30319688)
- Nlrx1, Nmbr, Nme5, Nob1, Noc4l, Nol11, Nomo1, Nop10, Notch4, Npdc1, Nphp4, Nphs2, Npy, Npy2r, Nr1d1, Nr2f1, Nr4a3, Nrep, Nrip2, Nrp2, Nrros, Nt5c2, Nt5dc2, Ntng2, Ntrk1, Ntsr1, Ntsr2, Nuak1, Nudcd2, Nudt12, Nudt16l1, Nudt21, Numa1, Nup62, Nus1, Nwd2, Nxn, Nxt2, Oaz3, Obscn, Ocrl, Oga, Ogdhl, Olfm1, Olfm3, Olfml2b, Omg, Opalin, Oprm1, Or2av9, Orai2, Orc2, Orc6, Ost4, Otud6b, P2rx4, P3h3, P4ha1, P4htm, Pacs1, Pafah1b3, Pak5, Pamr1, Papola, Pappa2, Papss2, Paqr4, Paqr8, Parm1, Pars2, Parvg, Pax6, Pbx3, Pcdh1, Pcdha10, Pcdhga4, Pcdhgb8, Pcdhgc4, Pcdhgc5, Pcm1, Pcp4, Pcsk1, Pcsk5, Pcsk9, Pcyox1l, Pde8b, Pdgfb, Pdia3, Pdia4, Pdia6, Pdk1, Pdk4, Pdyn, Pdzd2, Pdzk1ip1, Pdzrn4, Peak1, Peg10, Per2, Per3, Pex6, Pfdn1, Pfdn2, Pfkfb3, Pgk1, Phactr2, Phf12, Phf13, Phka1, Phyh, Pias4, Piezo1, Pigz, Pih1d1, Pik3c2a, Pknox2, Pkp2, Plce1, Plcl1, Plcl2, Pld1, Plek, Plekha2, Plekha3, Plekhg1, Plekhg5, Plekho2, Plin4, Pllp, Plod1, Plod3, Plxdc1, Pmepa1, Pnma8b, Pno1, Pnpla2, Pnpla6, Pnpt1, Pofut4, Poglut1, Poglut3, Polr1a, Polr1g, Polr2a, Polr3gl, Pom121, Pomgnt1, Pou3f1, Ppa2, Ppara (PMID 30319688)
- Ppfibp1, Ppid, Ppif, Ppm1h, Ppp1r1b, Ppp1r3c, Ppp1r3g, Ppp2r1b, Ppp2r2d, Ppp2r5c, Ppp4r1, Pptc7, Prag1, Pramel6, Prcp, Prdm16, Prdx1, Prelp, Prkcd, Prkch, Prkd1, Prkn, Prom1, Prr36, Prr5, Prrt2, Prss12, Prss23, Psma7, Psmb11, Pspc1, Psrc1, Ptchd1, Ptges3, Ptgr2, Ptgs2, Ptma, Ptp4a1, Ptp4a2, Ptp4a3, Ptpdc1, Ptpn14, Ptpn23, Ptpn5, Ptpn7, Ptprd, Ptprn2, Ptprr, Ptprs, Ptpru, Ptrh2, Nectin1, Pwwp3b, Pxdn, R3hcc1l, Rab12, Rab27b, Rab28, Rab33a, Rab36, Rabl3, Rac3, Ralbp1, Ramp3, Rarb, Rars2, Rasa3, Rasa4, Rasd1, Rasd2, Rasgef1c, Rasl11b, Rassf3, Rb1, Rbbp6, Rbl2, Rbm11, Rbm15, Rbm8a, Rbpj, Rcan2, Rcan3, Reep2, Reep6, Rex1bd, Rfc3, Rfk, Rgs19, Rgs3, Rgs5, Rhbdl1, Rhou, Rhov, Rimbp2, Rin2, Riok3, Ripk1, Ripk2, Rlbp1, Rn45s, Rnaseh2c, Rnasek, Rnd3, Rnf112, Rnf144a, Rnf145, Rnf19b, Rnf26, Rnf43, Rngtt, Rnpep, Romo1, Rp9, Rpe, Rpf1, Rpia, Rpl32, Rpl36al, Rpl37rt, Rpl38, Rpl39, Rpl41, Rplp1, Rpp14, Rpp38, Rps11, Rps15a, Rps2, Rps25, Rps6kl1, Rras2, Rrp12, Rrp8, Rs1, Rspo2, Rspry1, Rsrp1, Rtf1, Rtl8a, Rtl8b, Rtn4r, Rubcn, Rusc1, Rwdd4a, S100a1, S100b, S1pr1, S1pr3, Safb, Sall2 (PMID 30319688)
- Samd14, Sap130, Scamp2, Scamp4, Scn2b, Scn5a, Scn9a, Scube1, Sdc4, Sdf2l1, Sec13, Sel1l3, Selenoo, Selenop, Selplg, Sema4a, Sema6a, Septin6, Serp1, Serpinb1a, Serpinb8, Serpinb9, Sesn2, Setbp1, Sez6, Sf1, Sgk1, Sgk3, Sh2d5, Sh3bgrl3, Sh3bp5, Sh3gl3, Shisa5, Shisal1, Shroom1, Siah2, Siglech, Sigmar1, Sik1, Sik2, Sipa1l3, Slc10a4, Slc10a7, Slc14a1, Slc16a2, Slc17a7, Slc18a3, Slc22a23, Slc24a3, Slc24a4, Slc24a5, Slc25a10, Slc25a13, Slc25a15, Slc25a25, Slc25a33, Slc29a2, Slc29a3, Slc2a6, Slc2a8, Slc30a3, Slc35a5, Slc35b2, Slc35g3, Slc38a2, Slc38a3, Slc41a1, Slc4a11, Slc4a2, Slc52a2, Slc5a3, Slc5a7, Slc66a1, Slc7a8, Slc8a2, Slc8b1, Slc9a5, Slco1c1, Slco3a1, Slit3, Slitrk1, Smap1, Smim12, Smim17, Smim3, Sncb, Snd1, Snn, Snrnp48, Snx27, Mtcl1, Sorbs1, Sowaha, Sowahb, Sowahc, Sox10, Sox13, Sox2ot, Spata13, Specc1, Spen, Spg7, Sphk2, Spire1, Spns2, Spred2, Spred3, Sprn, Spry2, Spry3, Sptssa, Srek1ip1, Srgap2, Srp14, Srsf10, Srsf11, Sst, Sstr2, Sstr4, St3gal1, St6galnac3, St6galnac5, St7, Stard5, Stk38, Stmn4, Stoml1, Stt3b, Stx1a, Stx1b, Stxbp4, Sufu, Sugp1, Sult1a1, Susd2, Sv2c, Svil, Svip, Svop, Swap70, Sycp3, Syn1, Synpo2, Syp, Syt4, Tacr3, Taf4b, Taf5l, Taf8, Tanc1 (PMID 30319688)
- Tango6, Tank, Taok2, Tbkbp1, Tbl1xr1, Tceal5, Tceal6, Tcf7l1, Tchh, Tcof1, Tcta, Tenm4, Tesk2, Tex264, Tfcp2l1, Tfpt, Thap12, Thrb, Thy1, Ticam1, Tifa, Timm13, Timm21, Timm8b, Tipin, Tjap1, Tlr3, Tm6sf2, Tmcc2, Tmeff2, Tmem11, Tmem120a, Tmem132a, Tmem132d, Tmem141, Tmem151a, Tmem163, Tmem165, Tmem167b, Tmem179, Tmem184b, Tmem203, Tmem223, Tmem255a, Tmem256, Tmem258, Tmem278, Tmem44, Tmem59l, Tmem67, Tmem86a, Tmem97, Tmod1, Tmx3, Tnc, Tnfrsf19, Tnfrsf21, Tnnc1, Tnrc18, Tomm5, Tomm7, Tonsl, Tor2a, Tox, Tpm3, Tprkb, Tra2a, Trabd2b, Tradd, Traf3, Trak1, Trappc13, Trib1, Trib2, Trim11, Trim3, Trim36, Trim7, Trip10, Trp53bp2, Trp53inp1, Trpm2, Trpm4, Tsc22d3, Tspan11, Tspan12, Tspan9, Ttc23, Tuba1a, Tuba4a, Tuba8, Tubb2a, Tubb3, Tubb4a, Tubb4b, Tubd1, Tubgcp2, Twf1, Txnrd3, Tyw3, Ubald1, Ubash3b, Ubb, Ube2b, Ube2j2, Ube2l3, Ube2v1, Ubxn2b, Uchl3, Ugdh, Ugp2, Ugt8a, Uhrf2, Unc13a, Unc13c, Upf3b, Uqcr10, Uqcr11, Uqcrfs1, Usp27x, Usp40, Usp43, Usp46, Usp53, Usp54, Utp6, Vangl2, Vezf1, Vgf, Vgll4, Vmn2r84, Vps26a, Vstm4, Vxn, Wasf1, Wbp4, Galnt17, Wdr54, Wdr77, Wdr81, Wdr83, Wdr83os, Wfs1, Whrn, Wipf3, Wnk2, Wnt4, Wnt7a, Wnt9a, Xpo1 (PMID 30319688)
- Xylb, Xylt1, Yaf2, Yju2, Yrdc, Ywhah, Zbtb12, Zbtb16, Zbtb22, Zbtb4, Zbtb40, Zbtb7c, Zc3h18, Zc3h6, Zdbf2, Zdhhc22, Zdhhc8, Zfand2b, Zfand4, Zfp24, Zfp30, Zfp324, Zfp341, Zfp36l1, Zfp414, Zfp426, Zfp46, Zfp503, Zfp553, Zfp639, Zfp791, Zfp81, Zfp82, Zfp85, Zfp870, Zfp940, Zfp958, Zfyve28, Zhx1, Zhx3, Zmat4, Zmynd8, Zng1, Znrf1, Znrf2, Zscan29, Zswim4, Zxdb (PMID 30319688)
- Acbd3, Ankrd11, Ap1s2, Atp2b2, Bin1, C79461, Cdh23, Chd4, Chic1, Chrna5, Clec2i, Clvs1, Dnmt3a, Fam107b, Fcgr2b, Galnt9, Itsn2, Kcmf1, Myoz1, Myt1l, Nmur2, Parp14, Parp9, Pdap1, Pde4dip, Pnisr, Rbm5, Rps18, Scfd1, Sgsh, Srrm2, Suv39h2, Terf1, Tmem139, Tmsb10, Tomm20l, Trim21, Wdr37, Zc3h13, Zfand3, Zmym2 (PMID 26730594)
- Alas2, B3galt1, Cabyr, Castor1, Cyp3a44, Igflr1, Lrrc3, Mug4-ps, Nt5e, Pparg, Slc22a26, Zfp605 (PMID 19167417)
- Ddx3x, Ddx3y, Eif2s3x, Eif2s3y, Kdm5c, Kdm5d, Kdm6a, Uty (PMID 29018328)
- Gdnf, Neurog3, Nrp1, Ret, Vegfa (PMID 22198099)
- Hps1, Nefl (PMID 15513904)
- Lpin1 (PMID 20007851)
- Rxra (PMID 24892905)

Ethanol results in decreased expression of mRNA:
- Abca2, Abi3bp, Adam23, Adgrl1, Aff2, Agap2, Ankrd28, Arap2, Arhgap5, Atad2, Atp11b, Atp2b4, Atr, Atxn2l, Birc6, C2cd2l, Ccdc88a, Cdc42bpa, Celf3, Celsr2, Cep170b, Chd3, Cic, Clip3, Cpeb4, Crtc1, Csmd1, Dcx, Dgkz, Diaph2, Dlgap4, Dmd, Dnajb5, Dock1, Eml5, Epha6, Erbin, Fabp7, Fam135a, Fras1, Gfpt2, Hcfc1, Hectd4, Hecw2, Hipk2, Hnrnpu, Hunk, Itgav, Kif1a, Ktn1, L1cam, Lrrc55, Lrrcc1, Mag, Mal, Mast3, Mbp, Med25, Mef2d, Mid1, Mobp, Mtss2, Myo1b, Nav3, Nbeal1, Ncor2, Ndrg4, Nectin3, Nol6, Npas2, Nr4a1, Pcm1, Phip, Plp1, Plxna1, Prrc2a, Prrc2b, Ptpn4, Ptprd, Ptprn, R3hdm1, Rbm26, Rbm39, Rock1, Rps6ka3, Scn1a, Sel1l3, Setd2, Shank1, Shank3, Slc12a2, Slc4a4, Slit2, Smc6, Spag9, Srf, Stxbp5l, Syn1, Syngap1, Tenm1, Tfrc, Thoc2, Trf, Trp53i11, Trrap, Tspan2, Tut4, Ubap2, Ubr4, Ubr5, Ulk1, Usp24, Usp34, Vps33b, Wdfy3, Zfp280d, Zmiz1 (PMID 29018328)
- Aadat, Abcg2, Ablim3, Acsl3, Adgrf1, Ap1s2, Apobec1, Bcam, C6, C9, Cdc42ep5, Cebpb, Ces4a, Chac1, Clec2h, Col14a1, Cyp2c67, Cyp4a12a, Ddhd1, Dusp1, Egfr, Elovl3, Elovl5, Erc2, F11, Fabp12, Fabp5, Fbxl20, Fmn2, G6pc1, Gadd45g, Ghr, Gpd2, Hao1, Hsd3b2, Hsd3b4, Hsd3b5, Hspa1a, Igfbp1, Inhba, Insig2, Jun, Keg1, Klf9, Malat1, Mcm10, Mpp4, Nox4, Nudt7, Omd, Or9i1, Pcmtd2, Pdk4, Ppm1k, Ppp1r14b, Ptgds, Rpgrip1, Serpina12, Serpina7, Slc10a2, Slc49a4, Slc4a8, Slco1a1, Smoc2, Snx29, Socs2, Spc25, Tbc1d8, Tsc22d1, Zfp207 (PMID 19167417)
- Adora2a, Ak5, Arpp21, Atrx, Bcas1, Bcl11b, Cap1, Cirbp, Cnr1, Csdc2, Drd1, Dusp6, Egr1, Egr3, Foxp1, Fxyd7, Gcnt2, Gfap, Gng11, Gpr6, Gpr88, Hnrnpl, Homer1, Hpca, Hsd11b1, Igsf1, Litaf, Lmo7, Mctp1, Nrxn3, Pde10a, Phldb1, Piga, Ppp3r1, Prr18, Rph3a, Serpinf1, Strip2, Tmem63a, Tomm70a, Tubb4a, Zic1 (PMID 21955143)
- Ackr3, Asic3, Bcan, Bglap2, Bglap3, Col11a1, Col1a1, Col1a2, Col2a1, Col5a2, Cthrc1, Dkk1, Emilin3, Frzb, Ibsp, Irx5, Kdelr3, Lox, Loxl2, Loxl4, Mepe, Mmp16, Myh3, Ngef, P4ha2, P4hb, Runx2, Scx, Sema3e, Serpinh1, Smpd3, Sowahb, Sparc, Susd5, Tgfb2, Zic3 (PMID 34755883)
- Anxa1, Bpifa1, Ca2, Ces1c, Crybb3, Fabp4, Gpd1, Hspb1, Ikzf4, Mknk2, Mylpf, Nfe2l2, Nxph3, Scg3 (PMID 15513904)
- Hoxa1, Mir154, Mir200a, Mir296, Mir29c, Mir30e, Mir339, Mir362, Mir496a (PMID 19091803)
- Cd36, Dgat1, Fasn, Lpl, Pparg, Slc27a1, Srebf1, Vldlr (PMID 22173916)
- Acaa1a, Acaca, Acsl1, Cpt1b, Cpt1c, Ehhadh, Tnf (PMID 34995708)
- Akt1, Cyp11a1, Cyp11b1, Cyp21a1, Igf1r, Nr5a1, Star (PMID 29524503)
- Ccnd1, Ccnd2, Cep41, Dpcd, Evc, Fgf15, Gli1 (PMID 34492310)
- Acan, Comp, Matn1, Sox9, Trpv4 (PMID 40403335)
- Adipoq, Adipor2, Cpt1a, Ppargc1a, Sirt1 (PMID 18755807)
- Atp2a2, Cacna1c, Kcna5, Kcnb1, Kcnd3 (PMID 34864093)
- Acadm, Acox1, Cyp4a10, Cyp4a14 (PMID 20637825)
- Bcl2, Hsp90aa1, Mdm2, Xiap (PMID 22535522)
- Cat, Gal3st1, Sod1, Sod2 (PMID 24065054)
- Adh1, Cyp2e1, Gstp1 (PMID 28119953)
- Chrna3, Chrna6, Chrnb2 (PMID 29293602)
- Dnmt1, Mbd2, Mbd3 (PMID 23395981)
- Il1b, Il2, Il4 (PMID 7473187)
- Apc, Brca2 (PMID 35149083)
- Bdnf, Chat (PMID 35863473)
- Bmp6, Smad4 (PMID 24746831)
- Fgf8, Shh (PMID 15108242)
- Gfra1, Vegfb (PMID 22198099)
- Gpx1, Gpx4 (PMID 18926900)
- Rxra, Ucp2 (PMID 20007851)
- Adh4 (PMID 19637192)
- Adipor1 (PMID 28935932)
- Ahr (PMID 22486318)
- Aldh1a1 (PMID 34116071)
- Bglap (PMID 22892342)
- Gapdh (PMID 28962519)
- Gclc (PMID 27983966)
- Gria1 (PMID 35181401)
- Hamp (PMID 16737972)
- Hmox1 (PMID 24144995)
- Mir145a (PMID 28285099)
- Nqo1 (PMID 39862944)
- Plin2 (PMID 32325186)
- Ppara (PMID 18620774)
- Rac1 (PMID 30143782)
- Ripk1 (PMID 26769846)
- Selenop (PMID 18992320)
- Snai1 (PMID 35038560)
- Tbx5 (PMID 17676605)
- Wnt5b (PMID 20871982)

Ethanol results in increased expression of protein:
- Atf6, Casp3, Casp9, Hspa5, Krt18, Parp1, Trp53 (PMID 24146112)
- Adgre1, Ins1, Irf7, Khk, Traf6 (PMID 26858005)
- Atg5, Atg7, Becn1, Bnip3, Map1lc3b (PMID 24095927)
- Bax, Casp8, Cflar, Htra2, Xiap (PMID 19429258)
- Cdkn1a, Cdkn2a, H2ax, Hmga1, Nfatc4 (PMID 34192554)
- Ccl25, Ccr9, Il17a, Il1a (PMID 28843478)
- Gabra1, Gad1, Map3k5, Xbp1 (PMID 29044621)
- Acaca, Fasn, Sele (PMID 28935932)
- Adh1, Atf3, Atf4 (PMID 28119953)
- Atp2a1, Grin1, Itpr1 (PMID 29800586)
- Bak1, Bbc3, SIAH1 (PMID 27270636)
- Btg2, Cyp7a1, Yy1 (PMID 28095641)
- Casp1, Nlrp3, Pycard (PMID 35526736)
- Dagla, Daglb, Esrrg (PMID 31912162)
- Fas, Got1, Nlrc5 (PMID 36708882)
- Gfap, Il1b, Ptgs2 (PMID 23500890)
- Ifng, Il2, Il4 (PMID 16374292)
- Irak1, Irak4, Timp1 (PMID 28964808)
- Acsl4, Vdac2 (PMID 33017621)
- Acta2, Col1a1 (PMID 27688165)
- Casp12, Ddit3 (PMID 27983966)
- Ccl2, Gpt (PMID 26769846)
- Cybb, Mmp12 (PMID 23978445)
- Cyp2b10, Cyp3a11 (PMID 27765815)
- Dpp4, Tgfbr2 (PMID 37271273)
- Fn1, Hif1a (PMID 27837167)
- Gpx3, Nqo1 (PMID 23994065)
- Hdac2, Nox1 (PMID 35639301)
- Hk2, Tgfb1 (PMID 28962519)
- Lpin1, Pparg (PMID 20007851)
- Mcoln1, Slc39a14 (PMID 24569067)
- Ncf1, Nox4 (PMID 22497828)
- Slc11a2, Slc40a1 (PMID 16737972)
- Tlr3, Tlr4 (PMID 33161052)
- Adora2b (PMID 35143882)
- Ccn1 (PMID 34405320)
- Ccn2 (PMID 19280452)
- Cdh1 (PMID 35038560)
- Cirbp (PMID 24223948)
- Cxcl15 (PMID 29476730)
- Cyp2e1 (PMID 11515535)
- Dgat1 (PMID 29317476)
- Dgat2 (PMID 24892905)
- F3 (PMID 24065054)
- Fancd2 (PMID 18482162)
- Fgf21 (PMID 28131861)
- Hgf (PMID 19397965)
- Hmox1 (PMID 25449124)
- Hspa1a (PMID 17189318)
- Il6 (PMID 23994557)
- Keap1 (PMID 39862944)
- Map1lc3a (PMID 36535314)
- Nfe2l2 (PMID 22996800)
- Nos2 (PMID 19063909)
- Pik3r1 (PMID 22459179)
- Ppara (PMID 25162931)
- Pthlh (PMID 22280800)
- Ptpn1 (PMID 31711802)
- Rela (PMID 24300194)
- Ripk1 (PMID 37898230)
- Ripk3 (PMID 24946281)
- Sod2 (PMID 19951287)
- Spp1 (PMID 18703563)
- Sqstm1 (PMID 25460735)
- Srebf1 (PMID 18755807)
- Tfrc (PMID 34590183)
- Tnf (PMID 15920153)
- Tnfsf11 (PMID 24872432)
- Trp53 (PMID 39521100)
- Txnip (PMID 32492475)

Ethanol results in decreased expression of protein:
- Atp2a2, Cacna1c, Fth1, Ftl1, Kcna5, Kcnb1, Kcnd3 (PMID 34864093)
- Bdnf, Dlg4, Gria1, Mapk1, Mapk3, Ntrk2, Syp (PMID 35181401)
- Acadm, Acads, Acsl1, Acsl5, Aldh7a1, Gsr (PMID 24146112)
- Dnmt1, Dnmt3a, Dnmt3b, Mbd2, Mbd3, Mecp2 (PMID 23395981)
- Cxcl1, Cxcl2, Il1b, Il4, Tgfb1 (PMID 28843478)
- Adh1, Aldh2, Cpt1a, Txnrd1 (PMID 35526736)
- Atg5, Becn1, Map1lc3b, Sesn2 (PMID 34405320)
- Hcar2, Ocln, Slc5a8, Tjp1 (PMID 31785310)
- Acaca, Acox1, Scd1 (PMID 28882574)
- Bmp6, Hamp, Smad4 (PMID 24746831)
- Fxn, Gpx4, Slc7a11 (PMID 33017621)
- Gal3st1, Sod1, Sod2 (PMID 24065054)
- Gclc, Nfe2l2, Nqo1 (PMID 39862944)
- Ifng, Klrk1, Tnfsf10 (PMID 18166357)
- Lamp1, Lamp2, Prkn (PMID 25460735)
- Psma2, Psmc1, Ripk1 (PMID 26769846)
- Slc6a4, Th, Tph2 (PMID 26747301)
- Adipoq, Sirt1 (PMID 20007851)
- Arc, Rac1 (PMID 30143782)
- Atp2a1, Cox4i1 (PMID 23448468)
- Bcl2, Nol3 (PMID 19429258)
- Ep300, Fasn (PMID 24892905)
- Gabra1, Gabrd (PMID 25456265)
- Gdnf, Ngf (PMID 19397965)
- Gpx1, Mt1 (PMID 15920153)
- Hnf4a, Mttp (PMID 25455889)
- Il10, Pcna (PMID 26970604)
- Rbfox3, Tet1 (PMID 23544149)
- Ahr (PMID 22486318)
- Alb (PMID 21086752)
- Bglap (PMID 22892342)
- Cat (PMID 22554647)
- Cebpa (PMID 16737972)
- Cldn1 (PMID 35639301)
- Col1a1 (PMID 37271273)
- Gstp1 (PMID 28119953)
- Hmox1 (PMID 22552773)
- Hoxa1 (PMID 19091803)
- Hspa8 (PMID 36535314)
- Il6 (PMID 36402194)
- Map2 (PMID 23500890)
- Ppara (PMID 22138249)
- Pparg (PMID 34192554)
- Ppargc1a (PMID 28962519)
- Sgk1 (PMID 23991167)
- Slc6a3 (PMID 34590183)
- Sox9 (PMID 28285099)
- Sqstm1 (PMID 22459179)
- Stk11 (PMID 27688165)
- Tfam (PMID 19063909)
- Vim (PMID 35038560)

Ethanol results in increased activity of protein:
- Ifng, Il10, Il4, Tgfb1, Tnf, Vegfa (PMID 21086752)
- Ahr, Nr1i3 (PMID 30203046)
- Kcnj6, Kcnma1 (PMID 16626657)
- Mlxipl, Srebf1 (PMID 18620774)
- Ache (PMID 28427893)
- Alad (PMID 16309571)
- Aldh2 (PMID 22022451)
- Aldh3a1 (PMID 15920153)
- Casp3 (PMID 16317704)
- Cat (PMID 20067348)
- Cdk5 (PMID 30143782)
- Cyp2e1 (PMID 10667633)
- Gabra1 (PMID 16807363)
- Got1 (PMID 31374322)
- Gpt (PMID 25455889)
- Mpo (PMID 24300194)
- Nfe2l2 (PMID 30114225)
- Parp1 (PMID 27984176)
- Sod2 (PMID 19063909)
- Tgm2 (PMID 11696672)

Ethanol results in increased phosphorylation of protein:
- Eif2ak3, Mapk8, Mapk9 (PMID 28119953)
- Prkaa1, Prkaa2, Tsc2 (PMID 39521100)
- Akt1, Gsk3b (PMID 22459179)
- Mapk1, Mapk3 (PMID 22996800)
- Nfkbia, Rela (PMID 35143882)
- Ern1 (PMID 29044621)
- H2ax (PMID 26629949)
- Lipe (PMID 28882574)
- Mapkapk2 (PMID 27270636)
- Mapt (PMID 30143782)
- Ndrg1 (PMID 23991167)
- Rptor (PMID 23448468)

Ethanol results in decreased phosphorylation of protein:
- Eif4ebp1, Mapk1, Mapk3, Rps6kb1 (PMID 18317950)
- Akt1 (PMID 37939858)
- Akt1 (PMID 24095927)
- Creb1 (PMID 30143782)
- Ern1 (PMID 28119953)
- Gsk3b (PMID 19429258)
- Irs1 (PMID 28131861)
- Mtor (PMID 23448468)
- Ntrk2 (PMID 35863473)
- Pln (PMID 34864093)
- Stk11 (PMID 28964808)

Ethanol results in increased secretion of protein:
- Got1, Gpt, Ldha (PMID 37898230)
- Ifng, Tnf (PMID 34405320)
- Il1b, Il6 (PMID 35685625)
- Cirbp (PMID 24223948)
- Gsta1 (PMID 27198676)
- Il10 (PMID 20624996)
- Mpo (PMID 21633126)
- Tgfb1 (PMID 37271273)

Ethanol results in increased degradation of protein:
- Dnmt1, Dnmt3a, Dnmt3b, Mbd2, Mbd3, Mecp2 (PMID 23395981)
- Mfn1, Mfn2 (PMID 25460735)
- Ppp2r2a (PMID 32492475)
- Sqstm1 (PMID 24492484)

Ethanol results in decreased activity of protein:
- Acox1 (PMID 20637825)
- Cat (PMID 19063909)
- Cebpa (PMID 16737972)
- Gsr (PMID 21086752)
- Hnf4a (PMID 19637192)
- Ppara (PMID 19236843)
- Sirt1 (PMID 18239056)
- Sod1 (PMID 28849987)
- Sod2 (PMID 20016022)

Ethanol affects the localization of protein:
- Aifm1, Endog (PMID 22535522)
- Ahr (PMID 22486318)
- Foxo3 (PMID 24095927)
- Nr1i2 (PMID 24853400)
- Ppargc1a (PMID 27765815)
- Smad4 (PMID 24746831)

Ethanol affects the expression of protein:
- Cnr1, Cnr2 (PMID 39251147)
- Adgre1 (PMID 28843478)
- Nfe2l2 (PMID 35526736)
- Penk (PMID 11325389)
- Slc8a3 (PMID 33516933)

Ethanol results in increased cleavage of protein:
- Casp3, Dffa, Parp1 (PMID 22535522)
- Atf6, Casp12 (PMID 28119953)
- Gli3 (PMID 34492310)

Ethanol results in increased expression of protein modified form:
- Casp1, Nfkbia, Rela (PMID 35526736)
- Casp3 (PMID 23994065)
- H2ax (PMID 34405320)
- Krt18 (PMID 24946281)

Ethanol affects the secretion of protein:
- Ccl3, Ccl4, Il12b, Il1b, Il6 (PMID 20624996)

Ethanol results in increased expression of:
- Bdnf, Drd3, Rack1 (PMID 24584330)
- Cyp2e1 (PMID 16317704)

Ethanol results in decreased secretion of protein:
- Csf2, Ifng, Tnf (PMID 20624996)

Ethanol results in increased acetylation of protein:
- Foxo1, Ppargc1a (PMID 20007851)

Ethanol results in decreased expression of:
- Adipoq (PMID 25162931)

Ethanol results in decreased expression of protein alternative form:
- Adipoq (PMID 20007851)

Ethanol deficiency affects the expression of protein:
- Fos (PMID 27126842)

Ethanol results in decreased methylation of gene:
- H19 (PMID 21382472)

Ethanol results in increased lipidation of protein:
- Map1lc3b (PMID 24492484)

Ethanol results in decreased acetylation of protein:
- Ppargc1a (PMID 24892905)

Ethanol results in decreased methylation of protein:
- Ppp2ca (PMID 32492475)

Ethanol results in increased metabolism of protein:
- Sirt3 (PMID 21449565)

Ethanol results in decreased expression of protein modified form:
- Stk11 (PMID 27688165)

Ethanol results in decreased splicing of mRNA:
- Xbp1 (PMID 28119953)

Interactions in context:
- Ethanol affects the expression of and affects the splicing of AATK mRNA (PMID 30319688)
- Ethanol affects the expression of and affects the splicing of ABAT mRNA (PMID 30319688)
- Ethanol affects the expression of and affects the splicing of ABCA2 mRNA (PMID 30319688)
- Ethanol affects the expression of and affects the splicing of ABCA3 mRNA (PMID 30319688)
- [perfluorooctane sulfonic acid co-treated with Ethanol] results in increased expression of ABCC1 mRNA (PMID 40347464)
- [perfluorooctane sulfonic acid co-treated with Ethanol] results in increased expression of ABCC2 mRNA (PMID 40347464)
- [Carbon Tetrachloride co-treated with Ethanol] results in increased expression of ABCC4 mRNA (PMID 30517762)
- [Carbon Tetrachloride co-treated with Ethanol] results in increased expression of ABCC5 mRNA (PMID 30517762)
- Ethanol affects the expression of and affects the splicing of ABCG1 mRNA (PMID 30319688)
- [perfluorooctane sulfonic acid co-treated with Ethanol] results in increased expression of ABCG2 mRNA (PMID 40347464)
- Ethanol affects the expression of and affects the splicing of ABLIM2 mRNA (PMID 30319688)
- [Carbon Tetrachloride co-treated with Ethanol] results in increased expression of ABR mRNA (PMID 30517762)
- 5-aminoisoquinolinone inhibits the reaction [Ethanol results in increased expression of ACACA mRNA] (PMID 27984176)
- [ADORA1 gene mutant form results in increased susceptibility to Ethanol] which results in increased expression of ACACA mRNA (PMID 23692951)
- Cannabidiol inhibits the reaction [Ethanol results in increased expression of ACACA mRNA] (PMID 28935932)
- Cannabidiol inhibits the reaction [Ethanol results in increased expression of ACACA protein] (PMID 28935932)
- Chlormethiazole inhibits the reaction [Ethanol results in decreased phosphorylation of and results in decreased expression of ACACA protein] (PMID 24892905)
